Category: Unilateral Hypotonia
Organism: Homo sapiens
Source: DisGeNet, disease

Members (6):
1. ABAT, CHST14, KANSL1, LETM1, MECP2, RRM2B